Reaction: octanoyl-[acp]:NAD+ trans-2-oxidoreductase
KEGG reaction R04958

Equation
Octanoyl-[acp] + NAD+ <=> trans-Oct-2-enoyl-[acp] + NADH + H+

Compounds
NAD+ (C00003, C21H28N7O14P2)
NADH (C00004, C21H29N7O14P2)
H+ (C00080, H)
trans-Oct-2-enoyl-[acp] (C05751, C8H13OSR)
Octanoyl-[acp] (C05752, C8H15OSR)

Substrate-product pairs
NAD+ / NADH (RC00001)
trans-Oct-2-enoyl-[acp] / Octanoyl-[acp] (RC00052)

Pathways
Fatty acid biosynthesis (map00061)
Metabolic pathways (map01100)
Fatty acid metabolism (map01212)

Modules
Fatty acid biosynthesis, elongation (M00083)

Enzymes
enoyl-[acyl-carrier-protein] reductase (NADH) (EC 1.3.1.9)
(EC 2.3.1.-)

Orthologs
enoyl-[acyl-carrier protein] reductase I (fabI, K00208): Arabidopsis MOD1; E. coli fabI
enoyl-[acyl-carrier protein] reductase / trans-2-enoyl-CoA reductase (NAD+) (fabV, ter, K00209)
enoyl-[acyl-carrier protein] reductase II (fabK, K02371)
fatty acid synthase, bacteria type (fas, K11533)
